Lactate activates hypothalamic POMC neurons by intercellular signaling
Lactate activates hypothalamic POMC neurons by intercellular signaling. P. Órdenes, et al. Sci Rep. 2021;11:21644. PMC8569171, F6

Mechanisms proposed for lactate to depolarize POMC neurons of the hypothalamus. In a high-energy condition, lactate modulates the activity of POMC neurons through two pathways: (1) directly through incorporation via MCT2 or indirectly by binding to HCAR1 in astrocytes. (A) In a classical mechanism of neuronal activation, lactate is taken up by neurons using MCT2 and serves as a suitable energetic substrate. The increase in the ATP/ADP ratio causes the closure of ATP-sensitive K+ channels, producing a depolarization. (B) The binding of lactate to HCAR1 in astrocytes activates a Gi/o-coupled pathway that, through an increase in intracellular calcium, leads to the release of glutamate onto POMC neurons. In this model, the activation of glutamate receptors will cause depolarization of POMC neurons. Dotted line shows a possible mechanism that has not been evaluated yet.
